Papaverine
Sus scrofa, Comparative Toxicogenomics Database, MeSH D010208

Effects on cell and tissue processes:
- Papaverine results in increased apoptotic process, in Endothelium, Vascular, Endothelial Cells, Cells, Cultured (PMID 12269394)
